tetrachlorobenzoquinone
Rattus norvegicus, Comparative Toxicogenomics Database, MeSH C000591600

Tetrachlorobenzoquinone results in increased expression of protein:
- Ager, Myd88, Tlr2, Tlr4, Tlr9 (PMID 27413111)
- Atf3, Atf4, Ddit3, Hspa5, Tnfrsf10b (PMID 27484784)
- Cd14, Il1b, Il6, Ly96, Tnf (PMID 28238930)

Tetrachlorobenzoquinone results in increased expression of mRNA:
- Ager, Tlr2, Tlr4, Tlr9 (PMID 27413111)
- Il1b, Il6, Myd88, Tnf (PMID 28238930)
- Atf3, Tnfrsf10b (PMID 27484784)
- Atf4, Ddit3 (PMID 28823167)

Tetrachlorobenzoquinone results in increased phosphorylation of protein:
- Eif2ak3, Eif2s1 (PMID 27484784)
- Mapk1, Mapk3 (PMID 28238930)
- Ern1 (PMID 28823167)

Tetrachlorobenzoquinone results in increased cleavage of protein:
- Casp3, Casp8, Parp1 (PMID 27484784)
- Casp12 (PMID 28823167)

Tetrachlorobenzoquinone results in increased expression of protein modified form:
- Eif2ak3, Eif2s1 (PMID 27484784)

Tetrachlorobenzoquinone results in increased localization of protein:
- Ly96, Tlr4 (PMID 27413111)

Tetrachlorobenzoquinone affects the localization of protein:
- Hmgb1 (PMID 27413111)

Tetrachlorobenzoquinone results in increased secretion of protein:
- Hmgb1 (PMID 27413111)

Tetrachlorobenzoquinone affects the expression of protein:
- Rad51 (PMID 27989139)

Tetrachlorobenzoquinone results in increased splicing of mRNA:
- Xbp1 (PMID 28823167)

Interactions in context:
- tetrachlorobenzoquinone promotes the reaction [HMGB1 protein binds to AGER protein] (PMID 27413111)
- ATF3 protein promotes the reaction [tetrachlorobenzoquinone results in increased expression of DDIT3 protein] (PMID 27484784)
- ATF3 protein promotes the reaction [tetrachlorobenzoquinone results in increased expression of TNFRSF10B protein] (PMID 27484784)
- ATF4 protein promotes the reaction [tetrachlorobenzoquinone results in increased expression of ATF3 protein] (PMID 27484784)
- 4-phenylbutyric acid inhibits the reaction [tetrachlorobenzoquinone results in increased expression of ATF4 protein] (PMID 27484784)
- Acetylcysteine inhibits the reaction [tetrachlorobenzoquinone results in increased expression of ATF4 protein] (PMID 27484784)
- ATF4 protein promotes the reaction [tetrachlorobenzoquinone results in increased expression of DDIT3 protein] (PMID 27484784)
- ATF4 protein promotes the reaction [tetrachlorobenzoquinone results in increased expression of TNFRSF10B protein] (PMID 27484784)
- Acetylcysteine inhibits the reaction [tetrachlorobenzoquinone results in increased cleavage of CASP3 protein] (PMID 27484784)
- TNFRSF10B protein promotes the reaction [tetrachlorobenzoquinone results in increased cleavage of CASP3 protein] (PMID 27484784)
- Acetylcysteine inhibits the reaction [tetrachlorobenzoquinone results in increased cleavage of CASP8 protein] (PMID 27484784)
- tetrachlorobenzoquinone promotes the reaction [TNFRSF10B protein binds to FADD protein binds to CASP8 protein] (PMID 27484784)
- TNFRSF10B protein promotes the reaction [tetrachlorobenzoquinone results in increased cleavage of CASP8 protein] (PMID 27484784)
- Melatonin inhibits the reaction [tetrachlorobenzoquinone results in increased expression of CD14 protein] (PMID 28238930)
- 4-phenylbutyric acid inhibits the reaction [tetrachlorobenzoquinone results in increased expression of DDIT3 protein] (PMID 27484784)
- Acetylcysteine inhibits the reaction [tetrachlorobenzoquinone results in increased expression of DDIT3 protein] (PMID 27484784)
- DDIT3 protein promotes the reaction [tetrachlorobenzoquinone results in increased expression of TNFRSF10B protein] (PMID 27484784)
- 4-phenylbutyric acid inhibits the reaction [tetrachlorobenzoquinone results in increased expression of EIF2AK3 protein modified form] (PMID 27484784)
- Acetylcysteine inhibits the reaction [tetrachlorobenzoquinone results in increased expression of EIF2AK3 protein modified form] (PMID 27484784)
- 4-phenylbutyric acid inhibits the reaction [tetrachlorobenzoquinone results in increased expression of EIF2S1 protein modified form] (PMID 27484784)
- Acetylcysteine inhibits the reaction [tetrachlorobenzoquinone results in increased expression of EIF2S1 protein modified form] (PMID 27484784)
- Melatonin inhibits the reaction [tetrachlorobenzoquinone results in increased expression of and affects the localization of FOS protein] (PMID 28238930)
- tetrachlorobenzoquinone results in increased expression of and affects the localization of FOS protein (PMID 28238930)
- HMGB1 affects the reaction [tetrachlorobenzoquinone results in increased expression of and results in increased secretion of IL1B protein] (PMID 27413111)
- HMGB1 affects the reaction [tetrachlorobenzoquinone results in increased expression of and results in increased secretion of IL6 protein] (PMID 27413111)
- HMGB1 affects the reaction [tetrachlorobenzoquinone results in increased expression of and results in increased secretion of TNF protein] (PMID 27413111)
- HMGB1 affects the reaction [tetrachlorobenzoquinone results in increased expression of MYD88 protein] (PMID 27413111)
- Melatonin inhibits the reaction [tetrachlorobenzoquinone affects the localization of HMGB1 protein] (PMID 27413111)
- Melatonin inhibits the reaction [tetrachlorobenzoquinone results in increased acetylation of and results in increased phosphorylation of HMGB1 protein] (PMID 27413111)
- Melatonin inhibits the reaction [tetrachlorobenzoquinone results in increased secretion of HMGB1 protein] (PMID 27413111)
- tetrachlorobenzoquinone promotes the reaction [HMGB1 protein binds to TLR2 protein] (PMID 27413111)
- tetrachlorobenzoquinone promotes the reaction [HMGB1 protein binds to TLR4 protein] (PMID 27413111)
- tetrachlorobenzoquinone promotes the reaction [HMGB1 protein binds to TLR9 protein] (PMID 27413111)
- tetrachlorobenzoquinone results in increased acetylation of and results in increased phosphorylation of HMGB1 protein (PMID 27413111)
- 4-phenylbutyric acid inhibits the reaction [tetrachlorobenzoquinone results in increased expression of HSPA5 protein] (PMID 27484784)
- Acetylcysteine inhibits the reaction [tetrachlorobenzoquinone results in increased expression of HSPA5 protein] (PMID 27484784)
- ethyl 6-(N-(2-chloro-4-fluorophenyl)sulfamoyl)cyclohex-1-ene-1-carboxylate inhibits the reaction [tetrachlorobenzoquinone results in increased expression of IL1B mRNA] (PMID 28238930)
- ethyl 6-(N-(2-chloro-4-fluorophenyl)sulfamoyl)cyclohex-1-ene-1-carboxylate inhibits the reaction [tetrachlorobenzoquinone results in increased expression of IL1B protein] (PMID 28238930)
- Melatonin inhibits the reaction [tetrachlorobenzoquinone results in increased expression of and results in increased secretion of IL1B protein] (PMID 27413111)
- Melatonin inhibits the reaction [tetrachlorobenzoquinone results in increased expression of IL1B mRNA] (PMID 28238930)
- Melatonin inhibits the reaction [tetrachlorobenzoquinone results in increased expression of IL1B protein] (PMID 28238930)
- tetrachlorobenzoquinone results in increased expression of and results in increased secretion of IL1B protein (PMID 27413111)
- ethyl 6-(N-(2-chloro-4-fluorophenyl)sulfamoyl)cyclohex-1-ene-1-carboxylate inhibits the reaction [tetrachlorobenzoquinone results in increased expression of IL6 mRNA] (PMID 28238930)
- ethyl 6-(N-(2-chloro-4-fluorophenyl)sulfamoyl)cyclohex-1-ene-1-carboxylate inhibits the reaction [tetrachlorobenzoquinone results in increased expression of IL6 protein] (PMID 28238930)
- Melatonin inhibits the reaction [tetrachlorobenzoquinone results in increased expression of and results in increased secretion of IL6 protein] (PMID 27413111)
- Melatonin inhibits the reaction [tetrachlorobenzoquinone results in increased expression of IL6 mRNA] (PMID 28238930)
- Melatonin inhibits the reaction [tetrachlorobenzoquinone results in increased expression of IL6 protein] (PMID 28238930)
- tetrachlorobenzoquinone results in increased expression of and results in increased secretion of IL6 protein (PMID 27413111)
- Melatonin inhibits the reaction [tetrachlorobenzoquinone results in increased expression of and affects the localization of JUN protein] (PMID 28238930)
- tetrachlorobenzoquinone results in increased expression of and affects the localization of JUN protein (PMID 28238930)
- Melatonin inhibits the reaction [tetrachlorobenzoquinone results in increased expression of LY96 protein] (PMID 28238930)
- Melatonin inhibits the reaction [tetrachlorobenzoquinone results in increased localization of LY96 protein] (PMID 27413111)
- Melatonin inhibits the reaction [tetrachlorobenzoquinone results in increased phosphorylation of MAPK1 protein] (PMID 28238930)
- Melatonin inhibits the reaction [tetrachlorobenzoquinone results in increased phosphorylation of MAPK3 protein] (PMID 28238930)
- Melatonin inhibits the reaction [tetrachlorobenzoquinone results in increased expression of MYD88 mRNA] (PMID 28238930)
- Melatonin inhibits the reaction [tetrachlorobenzoquinone results in increased expression of MYD88 protein] (PMID 28238930)
- TNFRSF10B protein promotes the reaction [tetrachlorobenzoquinone results in increased cleavage of PARP1 protein] (PMID 27484784)
- Melatonin inhibits the reaction [tetrachlorobenzoquinone results in increased expression of TLR4 mRNA] (PMID 28238930)
- Melatonin inhibits the reaction [tetrachlorobenzoquinone results in increased expression of TLR4 protein] (PMID 27413111, 28238930)
- Melatonin inhibits the reaction [tetrachlorobenzoquinone results in increased localization of TLR4 protein] (PMID 27413111)
- ethyl 6-(N-(2-chloro-4-fluorophenyl)sulfamoyl)cyclohex-1-ene-1-carboxylate inhibits the reaction [tetrachlorobenzoquinone results in increased expression of TNF mRNA] (PMID 28238930)
- ethyl 6-(N-(2-chloro-4-fluorophenyl)sulfamoyl)cyclohex-1-ene-1-carboxylate inhibits the reaction [tetrachlorobenzoquinone results in increased expression of TNF protein] (PMID 28238930)
- Melatonin inhibits the reaction [tetrachlorobenzoquinone results in increased expression of and results in increased secretion of TNF protein] (PMID 27413111)
- Melatonin inhibits the reaction [tetrachlorobenzoquinone results in increased expression of TNF mRNA] (PMID 28238930)
- Melatonin inhibits the reaction [tetrachlorobenzoquinone results in increased expression of TNF protein] (PMID 28238930)
- tetrachlorobenzoquinone results in increased expression of and results in increased secretion of TNF protein (PMID 27413111)
- Acetylcysteine inhibits the reaction [tetrachlorobenzoquinone results in increased expression of TNFRSF10B mRNA] (PMID 27484784)
- Acetylcysteine inhibits the reaction [tetrachlorobenzoquinone results in increased expression of TNFRSF10B protein] (PMID 27484784)
- Cycloheximide inhibits the reaction [tetrachlorobenzoquinone results in increased expression of TNFRSF10B mRNA] (PMID 27484784)
- Dactinomycin inhibits the reaction [tetrachlorobenzoquinone results in increased expression of TNFRSF10B mRNA] (PMID 27484784)

Effects on cell and tissue processes:
- Melatonin inhibits the reaction [tetrachlorobenzoquinone results in increased cell death], in PC12 Cells (PMID 28238930)
- tetrachlorobenzoquinone results in increased cell death, in PC12 Cells (PMID 28238930)
- tetrachlorobenzoquinone results in increased death-inducing signaling complex assembly, in PC12 Cells (PMID 27484784)
- [[[[tetrachlorobenzoquinone results in increased positive regulation of reactive oxygen species biosynthetic process] which results in increased response to endoplasmic reticulum stress] which results in increased expression of DDIT3 protein] which results in increased expression of TNFRSF10B protein] which results in increased death-inducing signaling complex assembly, in PC12 Cells (PMID 27484784)
- [[[[[tetrachlorobenzoquinone results in increased positive regulation of reactive oxygen species biosynthetic process] which results in increased response to endoplasmic reticulum stress] which results in increased expression of DDIT3 protein] which results in increased expression of TNFRSF10B protein] which results in increased death-inducing signaling complex assembly] which results in increased positive regulation of apoptotic process, in PC12 Cells (PMID 27484784)
- 4-phenylbutyric acid inhibits the reaction [tetrachlorobenzoquinone results in increased endoplasmic reticulum to cytosol transport], in PC12 Cells (PMID 28823167)
- 4-phenylbutyric acid inhibits the reaction [[tetrachlorobenzoquinone results in increased endoplasmic reticulum to cytosol transport] which affects the localization of P4HB protein], in PC12 Cells (PMID 28823167)
- 4-phenylbutyric acid inhibits the reaction [[tetrachlorobenzoquinone results in increased endoplasmic reticulum to cytosol transport] which affects the localization of PDIA3 protein], in PC12 Cells (PMID 28823167)
- Acetylcysteine inhibits the reaction [tetrachlorobenzoquinone results in increased endoplasmic reticulum to cytosol transport], in PC12 Cells (PMID 28823167)
- Acetylcysteine inhibits the reaction [[tetrachlorobenzoquinone results in increased endoplasmic reticulum to cytosol transport] which affects the localization of P4HB protein], in PC12 Cells (PMID 28823167)
- Acetylcysteine inhibits the reaction [[tetrachlorobenzoquinone results in increased endoplasmic reticulum to cytosol transport] which affects the localization of PDIA3 protein], in PC12 Cells (PMID 28823167)
- tetrachlorobenzoquinone results in increased endoplasmic reticulum to cytosol transport, in PC12 Cells (PMID 28823167)
- [tetrachlorobenzoquinone results in increased endoplasmic reticulum to cytosol transport] which affects the localization of P4HB protein, in PC12 Cells (PMID 28823167)
- [tetrachlorobenzoquinone results in increased endoplasmic reticulum to cytosol transport] which affects the localization of PDIA3 protein, in PC12 Cells (PMID 28823167)
- P4HB promotes the reaction [tetrachlorobenzoquinone results in increased mitochondrial outer membrane permeabilization], in PC12 Cells, Mitochondria (PMID 28823167)
- P4HB promotes the reaction [[tetrachlorobenzoquinone results in increased mitochondrial outer membrane permeabilization] which affects the localization of DIABLO protein], in PC12 Cells, Mitochondria (PMID 28823167)
- P4HB promotes the reaction [[tetrachlorobenzoquinone results in increased mitochondrial outer membrane permeabilization] which results in increased positive regulation of release of cytochrome c from mitochondria], in PC12 Cells, Mitochondria (PMID 28823167)
- PDIA3 promotes the reaction [tetrachlorobenzoquinone results in increased mitochondrial outer membrane permeabilization], in PC12 Cells, Mitochondria (PMID 28823167)
- PDIA3 promotes the reaction [[tetrachlorobenzoquinone results in increased mitochondrial outer membrane permeabilization] which affects the localization of DIABLO protein], in PC12 Cells, Mitochondria (PMID 28823167)
- PDIA3 promotes the reaction [[tetrachlorobenzoquinone results in increased mitochondrial outer membrane permeabilization] which results in increased positive regulation of release of cytochrome c from mitochondria], in PC12 Cells, Mitochondria (PMID 28823167)
- tetrachlorobenzoquinone results in increased mitochondrial outer membrane permeabilization, in PC12 Cells, Mitochondria (PMID 28823167)
- [tetrachlorobenzoquinone results in increased mitochondrial outer membrane permeabilization] which affects the localization of DIABLO protein, in PC12 Cells, Mitochondria (PMID 28823167)
- [tetrachlorobenzoquinone results in increased mitochondrial outer membrane permeabilization] which results in increased positive regulation of release of cytochrome c from mitochondria, in PC12 Cells, Mitochondria (PMID 28823167)
- Acetylcysteine inhibits the reaction [tetrachlorobenzoquinone results in increased positive regulation of apoptotic process], in PC12 Cells (PMID 27484784, 28823167)
- ATF3 protein promotes the reaction [tetrachlorobenzoquinone results in increased positive regulation of apoptotic process], in PC12 Cells (PMID 27484784)
- ATF4 protein promotes the reaction [tetrachlorobenzoquinone results in increased positive regulation of apoptotic process], in PC12 Cells (PMID 27484784)
- DDIT3 protein promotes the reaction [tetrachlorobenzoquinone results in increased positive regulation of apoptotic process], in PC12 Cells (PMID 27484784)
- tetrachlorobenzoquinone results in increased positive regulation of apoptotic process, in PC12 Cells (PMID 27484784, 28823167)
- TNFRSF10B protein promotes the reaction [tetrachlorobenzoquinone results in increased positive regulation of apoptotic process], in PC12 Cells (PMID 27484784)
- securinine inhibits the reaction [tetrachlorobenzoquinone results in decreased positive regulation of mitochondrial membrane potential], in PC12 Cells (PMID 28823167)
- tetrachlorobenzoquinone results in decreased positive regulation of mitochondrial membrane potential, in PC12 Cells, Mitochondria (PMID 28823167)
- thiomuscimol inhibits the reaction [tetrachlorobenzoquinone results in decreased positive regulation of mitochondrial membrane potential], in PC12 Cells (PMID 28823167)
- Acetylcysteine inhibits the reaction [tetrachlorobenzoquinone results in increased positive regulation of neuron death], in PC12 Cells (PMID 28823167)
- Bacitracin affects the reaction [tetrachlorobenzoquinone results in increased positive regulation of neuron death], in PC12 Cells (PMID 28823167)
- P4HB affects the reaction [tetrachlorobenzoquinone results in increased positive regulation of neuron death], in PC12 Cells (PMID 28823167)
- PDIA3 promotes the reaction [tetrachlorobenzoquinone results in increased positive regulation of neuron death], in PC12 Cells (PMID 28823167)
- securinine affects the reaction [tetrachlorobenzoquinone results in increased positive regulation of neuron death], in PC12 Cells (PMID 28823167)
- tetrachlorobenzoquinone results in increased positive regulation of neuron death, in PC12 Cells (PMID 28823167)
- thiomuscimol affects the reaction [tetrachlorobenzoquinone results in increased positive regulation of neuron death], in PC12 Cells (PMID 28823167)
- P4HB promotes the reaction [tetrachlorobenzoquinone results in increased positive regulation of protein oligomerization], in PC12 Cells, Mitochondria (PMID 28823167)
- P4HB promotes the reaction [[tetrachlorobenzoquinone results in increased positive regulation of protein oligomerization] which affects the localization of BAK1 protein], in PC12 Cells, Mitochondria (PMID 28823167)
- PDIA3 promotes the reaction [tetrachlorobenzoquinone results in increased positive regulation of protein oligomerization], in PC12 Cells, Mitochondria (PMID 28823167)
- PDIA3 promotes the reaction [[tetrachlorobenzoquinone results in increased positive regulation of protein oligomerization] which affects the localization of BAK1 protein], in PC12 Cells, Mitochondria (PMID 28823167)
- tetrachlorobenzoquinone results in increased positive regulation of protein oligomerization, in PC12 Cells, Mitochondria (PMID 28823167)
- [tetrachlorobenzoquinone results in increased positive regulation of protein oligomerization] which affects the localization of BAK1 protein, in PC12 Cells, Mitochondria (PMID 28823167)
- Acetylcysteine inhibits the reaction [tetrachlorobenzoquinone results in increased positive regulation of reactive oxygen species biosynthetic process], in PC12 Cells (PMID 27484784)
- tetrachlorobenzoquinone results in increased positive regulation of reactive oxygen species biosynthetic process, in PC12 Cells (PMID 27484784)
- [tetrachlorobenzoquinone results in increased positive regulation of reactive oxygen species biosynthetic process] which results in increased response to endoplasmic reticulum stress, in PC12 Cells (PMID 27484784)
- [[tetrachlorobenzoquinone results in increased positive regulation of reactive oxygen species biosynthetic process] which results in increased response to endoplasmic reticulum stress] which results in increased expression of DDIT3 protein, in PC12 Cells (PMID 27484784)
- [[[tetrachlorobenzoquinone results in increased positive regulation of reactive oxygen species biosynthetic process] which results in increased response to endoplasmic reticulum stress] which results in increased expression of DDIT3 protein] which results in increased expression of TNFRSF10B protein, in PC12 Cells (PMID 27484784)
- tetrachlorobenzoquinone results in increased positive regulation of response to endoplasmic reticulum stress, in PC12 Cells (PMID 28823167)
- tetrachlorobenzoquinone results in increased protein localization to mitochondrion, in PC12 Cells, Mitochondria (PMID 28823167)
- [tetrachlorobenzoquinone results in increased protein localization to mitochondrion] which affects the localization of P4HB protein, in PC12 Cells, Mitochondria (PMID 28823167)
- [tetrachlorobenzoquinone results in increased protein localization to mitochondrion] which affects the localization of PDIA3 protein, in PC12 Cells, Mitochondria (PMID 28823167)
- Melatonin inhibits the reaction [tetrachlorobenzoquinone results in increased protein transport into membrane raft], in PC12 Cells (PMID 27413111)
- Nystatin inhibits the reaction [tetrachlorobenzoquinone results in increased protein transport into membrane raft], in PC12 Cells (PMID 27413111)
- tetrachlorobenzoquinone results in increased protein transport into membrane raft, in PC12 Cells (PMID 27413111)
